Type: protein
Organism: Homo sapiens

Targets:
- [this protein] increases the expression of BCL2 by transcriptional regulation (indirect). PMID 12324477
- [this protein] increases the expression of BCL2L1 by transcriptional regulation (indirect). PMID 12324477
- [this protein] represses the expression of BIK by transcriptional regulation (indirect). PMID 12324477

Regulator: CD27
Identifier: P26842
Protein name: CD27 antigen